Ligand: CXCL12α
Type: peptide

Targets:
1. ACKR3 [ACKR3] (agonist; pEC50 7.5-7.9; human; PMID 20956518, 23396314)
2. CXCR3 [CXCR3] (agonist, full agonist, selective; pKi 6.4; human; PMID 9660793)
3. CXCR4 [CXCR4] (agonist; pIC50 9.3; human; PMID 30476826)
4. CXCR4 [CXCR4] (agonist, full agonist, selective; pKd 7.7-8.2; human; PMID 9551924, 9712844)